A KEGG ortholog group

Name of this ortholog: antitoxin SocA
KEGG ortholog K28191
Symbol: socA
